IL21 (Homo sapiens): relations recorded in Comparative Toxicogenomics Database
Gene-to-gene relations here were derived automatically, often by joining two papers through a shared chemical. They need not mean that one gene acts on the other.

IL21 changes the state of STAT3.
IL21 has its expression controlled by PPARA [PMID 19710929].
IL21 has its state changed by CXCL8 [PMID 25435355, 28238931]; HSPA1A [PMID 25435355, 31730894].
IL21 is affected by 3-chlorophenol [PMID 18486366]; CGP 52608 [PMID 28238834]; benzo[a]pyrene [PMID 25435355, 27901495]; folic acid [PMID 21867686]; lipopolysaccharide; pentachlorophenol [PMID 18486366]; pirinixic acid [PMID 19710929]; silicon dioxide [PMID 25895662]; simvastatin [PMID 18453621, 21856936]; tofacitinib [PMID 21383241]; triclosan [PMID 20507366].
IL21 is in a complex with RORA.